Relations of Homo sapiens SLC36A1 in Comparative Toxicogenomics Database, through Pathway Commons
This database curates links between chemicals and genes. Its gene-to-gene pairs are inferred by rule, often only because both genes are linked to the same chemical, so the cited papers may not show a direct effect.

SLC36A1 is affected by CGP 52608 [PMID 28238834]; EC 3.4.15.1 (peptidyl-dipeptidase A) inhibitor [PMID 25534429]; Lactic Acid [PMID 30851411]; all-trans-retinoic acid [PMID 15498508, 33167477]; atrazine [PMID 22378314]; benzo[a]pyrene [PMID 27901495, 32234424]; cyclosporin A [PMID 27989131]; dicrotophos [PMID 28302478]; dioxygen [PMID 26516004]; methyl methanesulfonate [PMID 23649840]; nickel atom [PMID 25583101]; paracetamol [PMID 22230336, 29067470]; sodium dichromate [PMID 17685462]; tamibarotene [PMID 15498508]; thapsigargin [PMID 22378314]; tunicamycin [PMID 22378314]; valproic acid [PMID 23179753, 25192806, 25979313, 28001369].
SLC36A1 is in a complex with RORA.